MNXR204613: reaction in the MetaNetX namespace

Reaction: dimethyl sulfide + a 2-demethylmenaquinone + H2O = 2-demethylmenaquinol-8 + dimethyl sulfoxide
Not balanced or not checked.
Compounds:
- dimethyl sulfide (MNXM444; chebi:17437), C2H6S, charge 0, SMILES CSC
- a 2-demethylmenaquinone (MNXM739528; chebi:28192), C15H14O2, charge 0, SMILES CC(C)=CCC1=CC(=O)C2=CC=CC=C2C1=O
- H2O (WATER; mnx:WATER), H2O, charge 0, SMILES [H]O[H]
- 2-demethylmenaquinol-8 (MNXM558; chebi:61873), C50H72O2, charge 0, SMILES CC(C)=CCC/C(C)=C/CC/C(C)=C/CC/C(C)=C/CC/C(C)=C/CC/C(C)=C/CC/C(C)=C/CC/C(C)=C/CC1=CC(O)=C2C=CC=CC2=C1O
- dimethyl sulfoxide (MNXM745; chebi:28262), C2H6OS, charge 0, SMILES CS(C)=O

The same reaction in each source database:
- VMH DMSOR2: 2-Demethylmenaquinol 8 + Dimethyl sulfoxide => Water + 2-Demethylmenaquinone 8 + Dimethyl sulfide
